1-(1-methanesulfonylpiperidin-4-yl)-3-(4-trifluoromethoxyphenyl)urea
Mus musculus, Comparative Toxicogenomics Database, MeSH C561619

1-(1-methanesulfonylpiperidin-4-yl)-3-(4-trifluoromethoxyphenyl)urea results in decreased expression of protein:
- Atf6 (PMID 23576437)

1-(1-methanesulfonylpiperidin-4-yl)-3-(4-trifluoromethoxyphenyl)urea results in decreased phosphorylation of protein:
- Eif2ak3 (PMID 23576437)

1-(1-methanesulfonylpiperidin-4-yl)-3-(4-trifluoromethoxyphenyl)urea results in decreased activity of protein:
- Ephx2 (PMID 23576437)

Interactions in context:
- 1-(1-methanesulfonylpiperidin-4-yl)-3-(4-trifluoromethoxyphenyl)urea inhibits the reaction [Dietary Fats results in increased expression of ATF6 protein] (PMID 23576437)
- 1-(1-methanesulfonylpiperidin-4-yl)-3-(4-trifluoromethoxyphenyl)urea inhibits the reaction [Thapsigargin results in increased expression of ATF6 protein] (PMID 23576437)
- 1-(1-methanesulfonylpiperidin-4-yl)-3-(4-trifluoromethoxyphenyl)urea inhibits the reaction [Thapsigargin results in increased expression of CASP3 protein] (PMID 23576437)
- 1-(1-methanesulfonylpiperidin-4-yl)-3-(4-trifluoromethoxyphenyl)urea inhibits the reaction [Dietary Fats inhibits the reaction [EPHX2 gene mutant form results in decreased phosphorylation of EIF2AK3 protein]] (PMID 23576437)
- 1-(1-methanesulfonylpiperidin-4-yl)-3-(4-trifluoromethoxyphenyl)urea inhibits the reaction [Dietary Fats results in increased phosphorylation of EIF2AK3 protein] (PMID 23576437)
- 1-(1-methanesulfonylpiperidin-4-yl)-3-(4-trifluoromethoxyphenyl)urea inhibits the reaction [Thapsigargin results in increased phosphorylation of EIF2AK3 protein] (PMID 23576437)
- 1-(1-methanesulfonylpiperidin-4-yl)-3-(4-trifluoromethoxyphenyl)urea inhibits the reaction [Dietary Fats results in increased phosphorylation of EIF2S1 protein] (PMID 23576437)
- 1-(1-methanesulfonylpiperidin-4-yl)-3-(4-trifluoromethoxyphenyl)urea inhibits the reaction [Thapsigargin results in increased phosphorylation of EIF2S1 protein] (PMID 23576437)
- 1-(1-methanesulfonylpiperidin-4-yl)-3-(4-trifluoromethoxyphenyl)urea inhibits the reaction [Dietary Fats results in increased phosphorylation of ERN1 protein] (PMID 23576437)
- 1-(1-methanesulfonylpiperidin-4-yl)-3-(4-trifluoromethoxyphenyl)urea inhibits the reaction [Thapsigargin results in increased phosphorylation of ERN1 protein] (PMID 23576437)
- 1-(1-methanesulfonylpiperidin-4-yl)-3-(4-trifluoromethoxyphenyl)urea inhibits the reaction [Thapsigargin results in increased expression of XBP1 protein] (PMID 23576437)

Effects on cell and tissue processes:
- [Diazepam co-treated with 1-(1-methanesulfonylpiperidin-4-yl)-3-(4-trifluoromethoxyphenyl)urea] promotes the reaction [tetramethylenedisulfotetramine results in increased cell population proliferation], in Hippocampus, Astrocytes (PMID 25448683)
- 1-(1-methanesulfonylpiperidin-4-yl)-3-(4-trifluoromethoxyphenyl)urea inhibits the reaction [Dietary Fats results in increased cellular response to food], in Liver, Endoplasmic Reticulum (PMID 23576437)
- 1-(1-methanesulfonylpiperidin-4-yl)-3-(4-trifluoromethoxyphenyl)urea inhibits the reaction [Dietary Fats results in increased cellular response to food], in Adipose Tissue, Endoplasmic Reticulum (PMID 23576437)
- [Diazepam co-treated with 1-(1-methanesulfonylpiperidin-4-yl)-3-(4-trifluoromethoxyphenyl)urea] inhibits the reaction [tetramethylenedisulfotetramine results in increased microglial cell activation], in Hippocampus, Microglia (PMID 25448683)
